# D-phenylhydantoinase (hyuA, b2873, UniProt Q46806); also called Hydantoin-utilizing enzyme hyuA

Organism: Escherichia coli K-12 MG1655
EC: 3.5.2.-
Location: Cytoplasmic
General function: Involved in hydrolase activity, acting on carbon-nitrogen (but not peptide) bonds, in cyclic amides
Specific function: Catalyzes the stereospecific hydrolysis of the cyclic amide bond of D-hydantoin derivatives with an aromatic side chains at the 5'-position. Has no activity on dihydropyrimidines. The physiological function is unknown

## Reactions
5,6-Dihydro-5-fluorouracil + Water <=> alpha-Fluoro-beta-ureidopropionic acid
Phenylhydantoin + Water <=> phenylureidoacetic acid

## Metabolites
Dihydrothymine; Dihydrouracil; Hydroxyphenylhydantoin; Phenylhydantoin; Ureidoisobutyric acid; Ureidopropionic acid; Water

## Gene Ontology
Function: catalytic activity; hydrolase activity; hydrolase activity, acting on carbon-nitrogen (but not peptide) bonds

## References
PMID 9278503, PMID 16738553, PMID 11092864